Abnormal, Glucose homeostasis
Key event 1952, AOP-Wiki

Level of organisation: Organ
Upstream events: Decrease, Glucose uptake
Downstream events: Gestational diabetes mellitus

Part of:
- Increased tumor necrosis factor (TNF) leading to increased risk of gestational diabetes mellitus (GDM) (AOP 431, as key event)